Caption: The identified manganese transport system and its association with AD. On the cell membrane, DMT1, ZIP8/ZIP14, and DAT are responsible for Mn2+ influx, while Tf/TfR mediates Mn3+ entry into the endosome through endocytosis and is eventually released into the cytoplasm by DMT1. In contrast, SLC30A10 and Fpn transport Mn2+ out of cells. Furthermore, ATP13A2 and SPCA1 also transport Mn2+ into the lysosomes and Golgi for bioavailability or by forming secretary vesicles that facilitate Mn2+ efflux. In the AD brain, Mn2+ exposure induces mitochondrial oxidative stress that further advances tau phosphorylation. Moreover, high Mn2+ levels increase the expression of p53 and its transcriptional target gene, APLP1, which consists of APP. Increased APLP1 expression promotes the generation of Aβ peptides. Mn2+ could also bind to Aβ and enhance its aggregation. DAT, dopamine transporter; SLC30A10, solute carrier family 30 member 10; ATP13A2, ATPase 13A2; SPCA1, secretory pathway Ca2+-ATPase 1; APLP1, amyloid-b precursor-like protein 1.
Paper: Biometal Dyshomeostasis and Toxic Metal Accumulations in the Development of Alzheimer’s Disease. Yong Li, et al. Front Mol Neurosci. 2017;10:339. PMC5660707, F4
Pathway figure: The identified manganese transport system and its association with AD
